EC 2.5.1.80: 7-dimethylallyltryptophan synthase

Reaction catalysed:
- dimethylallyl diphosphate + L-tryptophan = 7-(3-methylbut-2-enyl)-L-tryptophan + diphosphate
Other names: 7-DMATS
Comments:
- This enzyme is more flexible toward the aromatic substrate than EC 2.5.1.34, but similar to that enzyme, accepts only dimethylallyl diphosphate as the prenyl donor.
Class: Transferases (EC 2.-.-.-) > Transferring alkyl or aryl groups, other than methyl groups (EC 2.5.-.-) > Transferring alkyl or aryl groups, other than methyl groups (EC 2.5.1.-)
Rhea reactions: dimethylallyl diphosphate + L-tryptophan = 7-(3-methylbut-2-enyl)-L-tryptophan + diphosphate (RHEA:30563)
Pathways recorded on its proteins:
- Secondary metabolite biosynthesis (1)

Swiss-Prot proteins (2 in 2 organisms):
- Aspergillus fumigatus (strain ATCC MYA-4609 / CBS 101355 / FGSC A1100 / Af293) (Neosartorya fumigata): etpPT (Q4WYG3)
- Aspergillus fumigatus (strain CBS 144.89 / FGSC A1163 / CEA10) (Neosartorya fumigata): hasE (B0XWK7)
